4-hydroxy-2-oxoglutarate aldolase
KEGG ortholog K18123
Symbol: HOGA1
EC: 4.1.3.16

Reactions catalysed:
  4-Hydroxy-2-oxoglutarate <=> Pyruvate + Glyoxylate (R00470)
  (4R)-4-Hydroxy-2-oxoglutarate <=> Pyruvate + Glyoxylate (R00471)

Pathways:
  Arginine and proline metabolism (map00330)
  Glyoxylate and dicarboxylate metabolism (map00630)
  Metabolic pathways (map01100)

Diseases:
  Primary hyperoxaluria (H00117)

Functional classification:
  Enzymes > 4. Lyases > 4.1  Carbon-carbon lyases > 4.1.3  Oxo-acid-lyases > 4.1.3.16  4-hydroxy-2-oxoglutarate aldolase

Genes in model organisms:
  Homo sapiens (human): HOGA1
  Mus musculus (house mouse): Hoga1
  Rattus norvegicus (rat): Hoga1
  Danio rerio (zebrafish): hoga1

Cross-references:
  GO: 0008700

References:
  Riedel TJ et al. Structural and biochemical studies of human 4-hydroxy-2-oxoglutarate aldolase: implications for hydroxyproline metabolism in primary hyperoxaluria. PLoS One 6:e26021 (2011) doi:10.1371/journal.pone.0026021
